Shp-1 mediates the anti-proliferative activity of TIMP-2 in human microvascular endothelial cells
Shp-1 mediates the anti-proliferative activity of TIMP-2 in human microvascular endothelial cells. Dong-Wan Seo, et al. J Biol Chem. ;281(6):3711-3721. PMC1361361, F7

TIMP-2 binds to a3b1 resulting in activation of Shp-1. Shp-1 activation is required for: 1) inhbition of angiogenic receptor activation (); 2) activation of Rap1 and downstream increase in RECK expression which inhibits hMVEC migration (); 3) induction of p27Kip1 expression resulting in inhibition of cell cycle progression in hMVECs.

Automatic matches of the figure's words to Homo sapiens gene names (unchecked): TIMP2, FGFR1, CDK2, CDK4, RECK
Automatic matches of the figure's words to Mus musculus gene names (unchecked): Fgfr1, Cdk2, Cdk4, Reck
